MYO1F (Homo sapiens): relations recorded in Comparative Toxicogenomics Database

MYO1F is affected by 5-aza-2'-deoxycytidine [PMID 19194470]; N(alpha)-methyl-L-tryptophan [PMID 31054353]; aflatoxin B1 [PMID 30157460]; all-trans-retinoic acid [PMID 33167477]; benzo[a]pyrene [PMID 27901495]; bisphenol A [PMID 26364221, 27685785]; carcinogenic agent [PMID 22269147]; hydroquinone [PMID 31256213]; mutagen [PMID 22269147]; nickel atom [PMID 25583101]; ozone [PMID 35430440]; sodium arsenite [PMID 29301061]; tetrathiomolybdate(2-) [PMID 37290678]; valproic acid [PMID 29154799].